Organism: Homo sapiens

Regulation collected from pathway and interaction resources:
- CTNNB1 (Catenin beta-1) induces transcription of [this gene product] [TFactS; PMID 15890249]
- NAB1 (NGFI-A-binding protein 1) induces transcription of [this gene product] [TRRUST; PMID 23025254]
- RFX1 (MHC class II regulatory factor RFX1) induces transcription of [this gene product] [TRRUST, DoRothEA confidence D; PMID 23025254]
- TEAD1 (Transcriptional enhancer factor TEF-1) induces transcription of [this gene product] [DoRothEA-A, HTRI, HTRIdb, SIGNOR, TRRUST, DoRothEA confidence A; PMID 17909009]
- ZNF24 (Zinc finger protein 24) induces transcription of [this gene product] [TRRUST, DoRothEA confidence D; PMID 23025254]

Intercellular roles and location: cell surface, ecm, extracellular, intracellular, peripheral, plasma membrane, plasma membrane peripheral, secreted, transmembrane

Target: MSLN
Identifier: Q13421
Protein name: Mesothelin